MNXR133361: methionine gamma-lyase

Reaction: H(+) (MNXM1) + pyruvate (MNXM23) + acetate (MNXM26) + NH4(+) (MNXM729302) = O-acetyl-L-serine (MNXM418) + H2O (WATER)
Mass and charge balanced.
Compounds:
- H(+) (MNXM1; mnx:PROTON), H, charge 1, SMILES [H+]
- pyruvate (MNXM23; chebi:15361), C3H3O3, charge -1, SMILES CC(=O)C(=O)[O-]
- acetate (MNXM26; chebi:30089), C2H3O2, charge -1, SMILES CC(=O)[O-]
- NH4(+) (MNXM729302; chebi:28938), H4N, charge 1, SMILES [H][N+]([H])([H])[H]
- O-acetyl-L-serine (MNXM418; chebi:58340), C5H9NO4, charge 0, SMILES CC(=O)OC[C@H]([NH3+])C(=O)[O-]
- H2O (WATER; mnx:WATER), H2O, charge 0, SMILES [H]O[H]
EC numbers: 4.4.1.11 (methionine gamma-lyase)

The same reaction in each source database:
- SABIO-RK 7310: H2O + O-Acetyl-L-serine = Pyruvate + NH3 + Acetate
